Reaction: Ganglioside GM2 (homo sapiens) (MNXM1103862) [side 1] = Ganglioside GM2 (homo sapiens) (MNXM1103862) [side 2]
Mass and charge balanced. Transport between compartments.

The same reaction in each source database:
- BiGG: Ganglioside GM2 (homo sapiens) [model boundary] = Ganglioside GM2 (homo sapiens) [extracellular]
- BiGG: Ganglioside GM2 (homo sapiens) [Golgi] = Ganglioside GM2 (homo sapiens) [extracellular]
- BiGG: Ganglioside GM2 (homo sapiens) [lysosome] = Ganglioside GM2 (homo sapiens) [extracellular]

Names: Exchange of N-Acetyl-Beta-D-Galactosaminyl-(1->4)-[Alpha-N-Acetylneuraminosyl-(2->3)]-Beta-D-Galactosyl-Beta-D-Glucosyl-(1<->1)-Ceramide Anion; Ganglioside Gm2 Endocytosis

Source identifiers: BiGG EX_gm2_hs_e, BiGG GM2tg, BiGG GM2tl
MetaNetX MNXR189573
